Pathway figure: WIP, YAP/TAZ and Actin Connections Orchestrate Development and Transformation in the Central Nervous System
Paper: WIP, YAP/TAZ and Actin Connections Orchestrate Development and Transformation in the Central Nervous System. Inés M. Antón, et al. Front Cell Dev Biol. 2021;9:673986. PMC8237755, F1
Candidate Homo sapiens genes, from OCR of the figure and alias matching: MYC, CCND1, GAL, RICTOR, SRC, EGF, GRB2

Caption: Pathways controlling the glia-glioma transformation. The scheme represents some of the signaling pathways involved in the regulation of the role of WIP in gliomas. WIP drives a mechanism that stimulates growth signals, promoting YAP/TAZ and β-catenin stability in a Hippo-independent fashion, and allows cells to coordinate processes such as proliferation, stemness, and invasiveness, which are key factors in cancer progression. When gliomas were grown in a defined medium containing EGF and FGF as growth factors, PI3K inhibition or Akt knockdown reduced their proliferation. WIP is overexpressed in gliomas and its downregulation decreased YAP/TAZ levels and their targets (such as CTGF or CYR61), in parallel with a reduction in proliferation and stem markers such as nestin. The effect of WIP reduction was compensated, at least in part, by over-expression of Rac or PAK. Some elements of the PI3K-Akt-mTORC1 pathway and the connection of Akt with WIP and YAP/TAZ, are represented in this scheme.
